# ATP-citrate lyase alpha-subunit
KEGG ortholog K15230
Symbol: aclA
EC: 2.3.3.8

Reactions catalysed
- ATP + Citrate + CoA <=> ADP + Orthophosphate + Acetyl-CoA + Oxaloacetate (R00352)

Pathways
- Citrate cycle (TCA cycle) (map00020)
- Carbon fixation pathways in prokaryotes (map00720)
- Metabolic pathways (map01100)
- Biosynthesis of secondary metabolites (map01110)
- Microbial metabolism in diverse environments (map01120)
- Carbon metabolism (map01200)

Modules
- Reductive citrate cycle (Arnon-Buchanan cycle) (M00173)

Functional classification
- Enzymes > 2. Transferases > 2.3  Acyltransferases > 2.3.3  Acyl groups converted into alkyl groups on transfer > 2.3.3.8  ATP citrate synthase

Cross-references
- GO: 0003878

References
- Aoshima M et al. A novel enzyme, citryl-CoA lyase, catalysing the second step of the citrate cleavage reaction in Hydrogenobacter thermophilus TK-6. Mol Microbiol 52:763-70 (2004) doi:10.1111/j.1365-2958.2004.04010.x
- Kanao T et al. ATP-citrate lyase from the green sulfur bacterium Chlorobium limicola is a heteromeric enzyme composed of two distinct gene products. Eur J Biochem 268:1670-8 (2001) doi:10.1046/j.1432-1327.2001.02034.x
